Reaction: D-glucose [side 1] + H(+) [side 1] + ADP [side 1] + phosphate [side 1] = D-glucose [side 2] + ATP [side 1] + H2O [side 1]
Mass and charge balanced. Transport between compartments.
Compounds:
- D-glucose (MNXM1364061; chebi:4167), C6H12O6, charge 0, SMILES OC[C@H]1OC(O)[C@H](O)[C@@H](O)[C@@H]1O
- H(+) (MNXM1; mnx:PROTON), H, charge 1, SMILES [H+]
- ADP (MNXM40333; chebi:456216), C10H12N5O10P2, charge -3, SMILES NC1=NC=NC2=C1N=CN2[C@@H]1O[C@H](COP(=O)([O-])OP(=O)([O-])[O-])[C@@H](O)[C@H]1O
- phosphate (MNXM9; chebi:43474), HO4P, charge -2, SMILES [H]OP(=O)([O-])[O-]
- ATP (MNXM3; chebi:30616), C10H12N5O13P3, charge -4, SMILES NC1=NC=NC2=C1N=CN2[C@@H]1O[C@H](COP(=O)([O-])OP(=O)([O-])OP(=O)([O-])[O-])[C@@H](O)[C@H]1O
- H2O (WATER; mnx:WATER), H2O, charge 0, SMILES [H]O[H]

The same reaction in each source database:
- BiGG: ADP C10H12N5O10P2 [cytosol] + D-Glucose [cytosol] + H+ [cytosol] + Phosphate [cytosol] = ATP C10H12N5O13P3 [cytosol] + H2O H2O [cytosol] + D-Glucose [extracellular]
- BiGG: ADP C10H12N5O10P2 [cytosol] + D-Glucose [cytosol] + H+ [cytosol] + Phosphate [cytosol] = ATP C10H12N5O13P3 [cytosol] + H2O H2O [cytosol] + D-Glucose [periplasm]
- MetaCyc: ATP [inside] + D-glucopyranose [outside] + H2O [inside] => ADP [inside] + D-glucopyranose [inside] + phosphate [inside] + H+ [inside]
- ModelSEED: H2O [inside] + ATP [inside] + D-Glucose [outside] = ADP [inside] + Phosphate [inside] + D-Glucose [inside] + H+ [inside]
- VMH: Water [cytosol] + ATP [cytosol] + D-glucose [extracellular] => h [cytosol] + D-glucose [cytosol] + ADP [cytosol] + hydrogenphosphate [cytosol]
- VMH: Water [cytosol] + ATP [cytosol] + D-glucose [periplasm] => h [cytosol] + D-glucose [cytosol] + ADP [cytosol] + hydrogenphosphate [cytosol]

Names: D-glucose transport via ABC system; D-glucose transport via ABC system (periplasm); D-Glucose-ABC transport; GLCabc; GLCabcpp
EC numbers: 3.6.3.17 (Transferred entry: 7.5.2.8); 7.5.2; 7.5.2.-
Source identifiers: BiGG GLCabc, BiGG GLCabcpp, MetaCyc TRANS-RXN-320, ModelSEED rxn05147, ModelSEED rxn08606, VMH GLCabc, VMH GLCabcpp
MetaNetX MNXR100236
